MNXR156629: EX M02909

Reaction: Smcfa-Blood-Pool (MNXM1092282) [side 1] = Smcfa-Blood-Pool (MNXM1092282) [side 2]
Mass and charge balanced. Transport between compartments.
Compounds:
- Smcfa-Blood-Pool (MNXM1092282; biggM:M02909)

The same reaction in each source database:
- BiGG EX_M02909_e (EX M02909): Smcfa-Blood-Pool [model boundary] = Smcfa-Blood-Pool [extracellular]
